A KEGG ortholog group

Pathways
Nucleocytoplasmic transport (map03013)
mRNA surveillance pathway (map03015)

Functional classification
KEGG Orthology (KO) > Brite Hierarchies > Protein families: genetic information processing > Messenger RNA biogenesis
Messenger RNA biogenesis > Eukaryotic type > mRNA surveillance and transport factors > Surveillance factors > Surveillance complex
Messenger RNA biogenesis > Eukaryotic type > mRNA surveillance and transport factors > mRNA cycle factors > P-body specific factors

Name of this ortholog: regulator of nonsense transcripts 2
KEGG ortholog K14327
Symbol: UPF2, RENT2

Genes in model organisms
Homo sapiens (human): UPF2
Mus musculus (house mouse): Upf2
Drosophila melanogaster (fruit fly): Upf2
Caenorhabditis elegans (nematode): smg-3
Saccharomyces cerevisiae (budding yeast): NMD2
Arabidopsis thaliana (thale cress): AT2G39260
Rattus norvegicus (rat): Upf2
Danio rerio (zebrafish): upf2
Schizosaccharomyces pombe (fission yeast): upf2
Oryza sativa japonica (Japanese rice): 4330058

References
Chamieh H et al. NMD factors UPF2 and UPF3 bridge UPF1 to the exon junction complex and stimulate its RNA helicase activity. Nat Struct Mol Biol 15:85-93 (2008) doi:10.1038/nsmb1330
